ottelione A
Mus musculus, Comparative Toxicogenomics Database, MeSH C468748

Ottelione A results in increased activity of protein:
- Cat (PMID 23131608)

Ottelione A results in decreased expression of protein:
- Ccnd1 (PMID 23131608)

Ottelione A results in increased expression of protein:
- Trp53 (PMID 23131608)
